# CKB1

Organism: Saccharomyces cerevisiae
Source: iPTMnet
Note: the organism is that of the substrates

Substrates (phosphorylation sites) (23):
- ABF1 (DNA-binding protein ABF1): S720 (PhosphoGRID); PMID 17330950, 18407956, 19779198, 19795423, 19823750, 20702584, 21126336, 7608180
- BUR6 (negative cofactor 2 transcription regulator complex subunit BUR6): T64 (PhosphoGRID); PMID 12502746
- CDC28 (cyclin-dependent serine/threonine-protein kinase CDC28): S46 (PhosphoGRID); PMID 10998356, 11827161
- CDC33 (translation initiation factor eIF4E): S15 (PhosphoGRID); S2 (PhosphoGRID); PMID 15665377, 17287358, 17330950, 17563356, 18407956, 19779198, 19795423, 19823750, 20702584, 21126336, 21177495, 7592868
- CDC34 (SCF E2 ubiquitin-protein ligase catalytic subunit CDC34): S207 (PhosphoGRID); S216 (PhosphoGRID); S282 (PhosphoGRID); PMID 16952051, 17461777, 19779198, 21126336, 21177495
- CDC37 (Hsp90 co-chaperone CDC37): S14 (PhosphoGRID); S17 (PhosphoGRID); PMID 12435747, 15659792, 17220467, 17287358, 17330950, 17563356, 18407956, 19399909, 19795423, 9779198, 19779198, 20702584
- FIP1 (cleavage polyadenylation factor subunit FIP1): S73 (PhosphoGRID); S77 (PhosphoGRID); PMID 16496213
- FPR3 (peptidylprolyl isomerase FPR3): Y184 (PhosphoGRID); PMID 15358193, 7559654, 9148902
- GAL83 (Gal83p): S87 (PhosphoGRID); S93 (PhosphoGRID); T90 (PhosphoGRID); PMID 19897735
- HHF1 (histone H4): S2 (PhosphoGRID); PMID 15823538, 16135807
- MAF1 (RNA polymerase III-inhibiting protein MAF1): S159 (PhosphoGRID); S160 (PhosphoGRID); S161 (PhosphoGRID); S162 (PhosphoGRID); S388 (PhosphoGRID); PMID 21383183
- NAP1 (histone chaperone NAP1): S159 (PhosphoGRID); S177 (PhosphoGRID); S397 (PhosphoGRID); PMID 18086883, 17330950, 17563356, 18407956, 19684113, 19779198, 19795423, 19823750, 20489023, 21126336, 21177495
- NCB2 (negative cofactor 2 transcription regulator complex subunit NCB2): S112 (PhosphoGRID); PMID 12502746, 18407956
- NRG1 (transcriptional regulator NRG1): S163 (PhosphoGRID); T161 (PhosphoGRID); PMID 16607517, 18407956, 19684113, 19779198, 20702584, 21177495, 21126336
- OPI1 (transcriptional regulator OPI1): S239 (PhosphoGRID); S38 (PhosphoGRID); PMID 16407309
- PTC2 (type 2C protein phosphatase PTC2): T376 (PhosphoGRID); PMID 17325030, 19779198
- PUF6 (Puf6p): S31 (PhosphoGRID); S34 (PhosphoGRID); S35 (PhosphoGRID); PMID 17287358, 19795423, 19823750, 21126336, 17330950, 18407956, 19684113, 19779198, 20702584
- RIO1 (protein kinase RIO1): S402 (PhosphoGRID); S403 (PhosphoGRID); S409 (PhosphoGRID); S416 (PhosphoGRID); S417 (PhosphoGRID); S419 (PhosphoGRID); PMID 17725716
- RPN4 (stress-regulated transcription factor RPN4): S214 (PhosphoGRID); S220 (PhosphoGRID); PMID 17532487
- SEC63 (protein-transporting protein SEC63): T652 (PhosphoGRID); T654 (PhosphoGRID); PMID 15671059
- SGT1 (co-chaperone SGT1): S361 (PhosphoGRID); PMID 19398558
- SIC1 (cyclin-dependent protein serine/threonine kinase inhibiting protein SIC1): S201 (PhosphoGRID); PMID 14756785, 16168390, 16777072, 17330950, 19795423, 20489023, 20702584
- SUI2 (translation initiation factor eIF2 subunit alpha): S292 (PhosphoGRID); S294 (PhosphoGRID); S301 (PhosphoGRID); PMID 11875433, 19684113, 19779198, 19795423, 19823750, 20702584, 7742363, 8035796
